MNXR113946: N-acyl-aromatic-L-amino acid amidohydrolase (carboxylate-forming)

Reaction: Aromatic amino acid (MNXM735840) + Carboxylate (MNXM739615) = N-Acyl-aromatic-L-amino acid (MNXM741770) + H2O (WATER)
Not balanced or not checked.
EC numbers: 3.5.1.114 (N-acyl-aromatic-L-amino acid amidohydrolase)

The same reaction in each source database:
- KEGG R10621 (N-acyl-aromatic-L-amino acid amidohydrolase (carboxylate-forming)): N-Acyl-aromatic-L-amino acid + H2O <=> Aromatic amino acid + Carboxylate
